MNXR148515: alpha-galactosidase

Reaction: alpha-D-galactose + Galactosylceramide = beta-D-Galactosyl-1,4-beta-D-glucosylceramide + H2O
Not balanced or not checked.
Compounds:
- alpha-D-galactose (MNXM1364486; chebi:28061), C6H12O6, charge 0, SMILES OC[C@H]1O[C@H](O)[C@H](O)[C@@H](O)[C@H]1O
- Galactosylceramide (MNXM728858; sabiorkM:3935), C25H46NO8*, charge 0, SMILES [*]C(=O)NC(COC1OC(CO)C(O)C(O)C1O)C(O)C=CCCCCCCCCCCCCC
- beta-D-Galactosyl-1,4-beta-D-glucosylceramide (MNXM732111; sabiorkM:5507), C31H56NO13*, charge 0, SMILES [*]C(=O)NC(COC1OC(CO)C(OC2OC(CO)C(O)C(O)C2O)C(O)C1O)C(O)C=CCCCCCCCCCCCCC
- H2O (WATER; mnx:WATER), H2O, charge 0, SMILES [H]O[H]
EC numbers: 3.2.1.22 (alpha-galactosidase)

The same reaction in each source database:
- SABIO-RK 13259: H2O + Digalactosylceramide = alpha-D-Galactose + Galactosylceramide
